Pathway figure: The antihypertensive herbal drug/formula- metabolic pathway map
Paper: Emerging Applications of Metabolomics in Traditional Chinese Medicine Treating Hypertension: Biomarkers, Pathways and More. Mingxiao Yang, et al. Front Pharmacol. 2019;10:158. PMC6418033, Figure 1
Candidate Homo sapiens genes, from OCR of the figure and alias matching: GAN

Caption: The antihypertensive herbal drug/formula- metabolic pathway map. Present metabolomics studies showed that antihypertensive herbal drugs/formulas are connected with carbohydrate metabolism, lipid metabolism, amino acid metabolism, and other major metabolic pathways, indicating the potential role of metabolic alternations induced by traditional Chinese medicine in treating hypertension. The interconnected network revealed that the two most prominent substance metabolisms activated by traditional Chinese medicine could be lipid and amino acid, as they have more frequent and concurrent biological information communications denoted by connecting lines.
